Organism: Acidovorax ebreus (strain TPSY) (Diaphorobacter sp. (strain TPSY))

Sub-pathway: CoA from (R)-pantothenate
Step 1 of 5: Type III pantothenate kinase, gene coaX (Dtpsy_0550), UniProt B9MCN0, EC 2.7.1.33
  (R)-pantothenate + ATP = (R)-4'-phosphopantothenate + ADP + H(+) [RHEA:16373]
  Cofactors: NH4(+), K(+)
  Location: Cytoplasm
  Evidence for the pathway: by sequence model
Step 4 of 5: Phosphopantetheine adenylyltransferase, gene coaD (Dtpsy_2839), UniProt B9MF03, EC 2.7.7.3
  (R)-4'-phosphopantetheine + ATP + H(+) = 3'-dephospho-CoA + diphosphate [RHEA:19801]
  Cofactors: Mg(2+)
  Location: Cytoplasm
  Function: Reversibly transfers an adenylyl group from ATP to 4'-phosphopantetheine, yielding dephospho-CoA (dPCoA) and pyrophosphate.
  Evidence for the pathway: by sequence model

Pathway: coenzyme A biosynthesis (cofactor biosynthesis) in Acidovorax ebreus (strain TPSY) (Diaphorobacter sp. (strain TPSY)).
